2,4,7-trihydroxy-1,4-benzoxazin-3-one-glucoside 7-O-methyltransferase
EC 2.1.1.241
Class: Transferases > Transferring one-carbon groups > Methyltransferases
Systematic name: S-adenosyl-L-methionine:(2R)-4,7-dihydroxy-3-oxo-3,4-dihydro-2H-1,4-benzoxazin-2-yl beta-D-glucopyranoside 7-O-methyltransferase
Also called: BX7 (gene name); OMT BX7

## Reaction
S-adenosyl-L-methionine + (2R)-4,7-dihydroxy-3-oxo-3,4-dihydro-2H-1,4-benzoxazin-2-yl beta-D-glucopyranoside = S-adenosyl-L-homocysteine + (2R)-4-hydroxy-7-methoxy-3-oxo-3,4-dihydro-2H-1,4-benzoxazin-2-yl beta-D-glucopyranoside

## Reactions in KEGG
S-Adenosyl-L-methionine + TRIBOA-glucoside <=> S-Adenosyl-L-homocysteine + DIMBOA-glucoside (R08973)

## Substrates
S-adenosyl-L-methionine; (2R)-4,7-dihydroxy-3-oxo-3,4-dihydro-2H-1,4-benzoxazin-2-yl beta-D-glucopyranoside

## Products
S-adenosyl-L-homocysteine; (2R)-4-hydroxy-7-methoxy-3-oxo-3,4-dihydro-2H-1,4-benzoxazin-2-yl beta-D-glucopyranoside

## Pathways
Benzoxazinoid biosynthesis (map00402)
Biosynthesis of various plant secondary metabolites (map00999)
Metabolic pathways (map01100)
Biosynthesis of secondary metabolites (map01110)

## Comment
The enzyme is involved in the biosynthesis of the protective and allelophatic benzoxazinoid DIMBOA [(2R)-4-hydroxy-7-methoxy-3-oxo-3,4-dihydro-2H-1,4-benzoxazin] in some plants, most commonly from the family of Poaceae (grasses).

## Orthologs
2,4,7-trihydroxy-1,4-benzoxazin-3-one-glucoside 7-O-methyltransferase (BX7, K13230)

## History
EC 2.1.1.241 created 2012

## References
Jonczyk R et al. Elucidation of the final reactions of DIMBOA-glucoside biosynthesis in maize: characterization of Bx6 and Bx7. Plant Physiol 146:1053-63 (2008) PMID:18192444
